Organism: Rattus norvegicus
Source: miRTarBase
Content: experimentally tested microRNA to target interactions; genes are those of the organism named

Repressed targets with strong evidence (2):
- Pink1 (PTEN induced kinase 1): Flow cytometry, Luciferase reporter assay, qRT-PCR, Western blotting (site AUGUCUAACUAACUAACUUUAUA); PMID 33846769
- Camk2a (calcium/calmodulin-dependent protein kinase II alpha): Luciferase reporter assay, Western blotting, qRT-PCR, Immunocytochemistry (ICC); PMID 32508597

microRNA: rno-miR-142-3p
